MNXR146872: reaction in the MetaNetX namespace

Reaction: Protein (MNXM733321) = L-Leucyl-tRNA (MNXM739504)
Not balanced or not checked.
Compounds:
- Protein (MNXM733321; keggC:C00017), C4H6N2O3*2, charge 0, SMILES [*][C@H](N)C(=O)N[C@@H]([*])C(=O)O
- L-Leucyl-tRNA (MNXM739504; keggC:C02047), C26H40N6O17P2*2, charge 0, SMILES [*][C@@H]1O[C@H](CO)[C@@H](OP(=O)(O)OC[C@H]2O[C@@H]([*])[C@H](O)[C@@H]2OP(=O)(O)OC[C@H]2O[C@@H](N3C=NC4=C3N=CN=C4N)[C@H](OC(=O)[C@@H](N)CC(C)C)[C@@H]2O)[C@H]1O

The same reaction in each source database:
- KEGG R00166: Protein <=> L-Leucyl-tRNA
